Reaction: a phosphate monoester (MNXM726553) + H2O (WATER) = Alcohol (MNXM730842) + phosphate (MNXM9)
Not balanced or not checked.

The same reaction in each source database:
- KEGG: Orthophosphoric monoester + H2O <=> Alcohol + Orthophosphate

Names: phosphate-monoester phosphohydrolase; alkaline phosphatase; acid phosphatase
EC numbers: 3.1.3.1 (alkaline phosphatase); 3.1.3.2 (acid phosphatase)
Source identifiers: KEGG R00626
MetaNetX MNXR147001
